Regulon: HTCS_Hya regulon
Species: Bacteroides cellulosilyticus DSM 14838
Database: RegPrecise 3
Biological process: Hyaluronan utilization; Chondroitin sulphate utilization
Effector: Hyaluronan; Chondroitin sulphate
Regulator family: [Other]
Regulator locus tag: BACCELL_01635
Regulog: HTCS_Hya - Bacteroidaceae
Regulator type: Transcription factor
Size: 4 genes in 2 operons
Method: comparative genomics reconstruction; positions are relative to the first gene's start codon

Regulated operons:
Operon susC_Hya-1-susD_Hya-1-csuB
  Site: TGTACAAATTC-(10)-CGAACTATTAA at -132 (score 8.3)
  susC_Hya-1 (BACCELL_01637): TonB-dependent outer membrane transporter of hyaluronan oligomers
  susD_Hya-1 (BACCELL_01638): Outer membrane polysaccharide binding protein for hyaluronan oligomers
  csuB (BACCELL_01639): Chondroitin sulfate ABC exolyase
Operon hyaS
  Site: TGTACGTTTTT-(10)-TGTACTCTACT at -98 (score 8.2)
  hyaS (BACCELL_01636): Arylsulfatase C (EC 3.1.6.1)
